Clofibric Acid
Mus musculus, Comparative Toxicogenomics Database, MeSH D002995

Clofibric Acid results in increased expression of mRNA:
- Aldh1a1, Aldh1a7, Aldh1b1, Aldh3a2, Aldh4a1, Aldh6a1, Aldh7a1, Aldh8a1, Aldh9a1 (PMID 17998271)
- Abcd3, Acot1, Acox1, Cyp4a10 (PMID 22539621)
- Abcb4 (PMID 12512040)

Clofibric Acid results in decreased expression of mRNA:
- Pon1, Pon2 (PMID 22653878)
- Cyp2a5 (PMID 11038160)

Clofibric Acid results in increased activity of protein:
- Abcb4, Ppara (PMID 12381268)

Clofibric Acid results in decreased activity of protein:
- Cyp2a5 (PMID 11038160)
